Pathway figure: Intersection of metabolism and inflammation is governed by the intracellular topology of hexokinases and the metabolic fate of glucose
Paper: The intersection of metabolism and inflammation is governed by the intracellular topology of hexokinases and the metabolic fate of glucose. Juan F. Codocedo, et al. Immunometabolism (Cobham). 2022 Oct;4(4):e00011-e00011. PMC9616595, F1
Candidate Homo sapiens genes, from OCR of the figure and alias matching: HK1, GAPDH, SIRT2, HK2, S100A9, S100A8

Caption: HK mitochondrial dislocation is regulated by different post-translational mechanisms which regulate the metabolic flux of glucose. HK1 and 2 contain a mitochondrial binding domain that interact with protein located in the outer membrane of mitochondria. Its product, G-6P, is subsequently metabolized by different pathways including glycolysis and the PPP among others. The balance between these metabolic pathways influences different cellular phenotypes including inflammation. Left panel (modified from De Jesus et al []), HK1 mitochondrial association is promoted by acetylation at K15 and 21. The upregulation of deacetylases like Sirt2 induce the dissociation of HK1 which then forms a cytosolic complex with iNOS to inhibit glycolysis at the level of glyceraldehyde 3-phosphate dehydrogenase (GAPDH). Consequently, the metabolic fate of glucose shifts to favor the PPP that in macrophages promote the expression of inflammatory cytokines. Right panel: The association of HK2 is not affected by deacetylases. Instead, early studies have shown that AKT-dependent phosphorylation of T473 promotes its mitochondrial binding. An independent study in cardiomyocytes showed that the overexpression of HK2 promotes the PPP [], but the mechanism associated with this shift in the metabolic flux of glucose is unknown. Determination of whether HK2 or other cytosolic HKs can induce the inhibition of GAPDH in different context will be important to understand the level of redundancy of these mechanisms. This figure was created with BioRender.com. AKT: AKT serine/threonine kinase 1; G-6P: glucose-6-phosphate; GAPDH: glyceraldehyde 3-phosphate dehydrogenase; HK: hexokinases; iNOS: inducible nitric oxide synthase; PPP: pentose phosphate pathway.
